MNXR103185: Exchange of Pristanic Acid

Reaction: 2,6,10,14-tetramethylpentadecanoate [side 1] = 2,6,10,14-tetramethylpentadecanoate [side 2]
Mass and charge balanced. Transport between compartments.

The same reaction in each source database:
- BiGG EX_prist_e (Exchange of Pristanic Acid): Pristanic acid [model boundary] = Pristanic acid [extracellular]
- BiGG PRISTtx (Prist peroxisomal transport): Pristanic acid [cytosol] = Pristanic acid [peroxisome]
- VMH PRISTtx: pristanic acid [peroxisome] => pristanic acid [cytosol]
